MNXR111961: R08416

Reaction: (8aS)-octahydroindolizin-1-one (MNXM5415) = swainsonine (MNXM97611)
Not balanced or not checked.

The same reaction in each source database:
- KEGG R08416: 1-Indolizidinone <=> Swainsonine
- ModelSEED rxn12066 (R08416): 1-Indolizidinone = Swainsonine
